Rab4a (MGI:MGI:105069)
GO-CAM causal activity model. Organism: Mus musculus.

Annotated activities:
- Rab4a acts causally upstream of or within protein transport [direct assay: PMID 11172003]
- Rab4a acts causally upstream of or within regulation of endocytosis [direct assay: PMID 11172003]
- Rab4a acts causally upstream of or within small GTPase-mediated signal transduction [direct assay: PMID 11172003]
- Rab4a has protein binding; input Rufy1 [physical interaction: PMID 11172003]
Other statements:
- Rab4a (located in cytoplasm) [direct assay: PMID 18656450]
- Rab4a (located in endosome) [direct assay: PMID 11172003]
- Rab4a (located in recycling endosome) [sequence orthology: PMID 25799061]